DBP3 (SGD:S000003046)
GO-CAM causal activity model. Organism: Saccharomyces cerevisiae S288C.

Annotated activities:
- DBP3 has ATP-dependent activity, acting on RNA [PMID 18975973]
- DBP3 has RNA helicase activity [PMID 23153376]
- DBP3 acts in endonucleolytic cleavage in ITS1 upstream of 5.8S rRNA from tricistronic rRNA transcript (SSU-rRNA, 5.8S rRNA, LSU-rRNA) [PMID 9032262]
Other statements:
- DBP3 (located in nucleolus) [PMID 9032262]
- DBP3 (part of preribosome, large subunit precursor) [PMID 22083961]